MNXR204829: reaction in the MetaNetX namespace

Reaction: PMF (MNXM01) [side 1] + 2 alpha-L-fucose (MNXM1364298) [side 1] = PMF (MNXM01) [side 2] + 2 alpha-L-fucose (MNXM1364298) [side 2]
Mass and charge balanced. Transport between compartments.

The same reaction in each source database:
- VMH FUCt2_1: h [extracellular] + 2 L-fucose [extracellular] => h [cytosol] + 2 L-fucose [cytosol]
- VMH FUCt2_1pp: h [periplasm] + 2 L-fucose [periplasm] => h [cytosol] + 2 L-fucose [cytosol]
